Wnt signaling pathway
Protective actions of vitamin D in UVB induced skin cancer. Daniel D. Bikle. Photochem Photobiol Sci. ;11(12):10.1039/c2pp25251a. PMC3501582, F3

The wnt signaling pathway. Wnts bind to their frizzled receptors (FZ) and coreceptors LRP in the membrane. This binding can be blocked by dickkopf (Dkk) or soluble frizzled related proteins (sFRP). Activation of FZ by wnt results in phosphorylation of disheveled (Dvl) which induces the disruption of the axin/APC/GSK-3β complex and recruitment of axin to the membrane. When active, this complex phosphorylates β-catenin, leading to its proteosomal degradation. However, following wnt stimulation, β-catenin is no longer degraded and can enter the nucleus, where in combination with members of the LEF/TCF family, it can induce expression of its target genes such as cyclin D1. β-Catenin also binds to the E-cadherin complex in the plasma membrane, a complex stabilized by calcium, where it may play a role in differentiation.

Candidate Homo sapiens genes, from OCR of the figure and alias matching: WNT5A, WNT3A, APC, WNT16, WNT6, WNT1, WNT5B, WNT4, WNT3, WNT9A, WNT7B, WNT10A, DVL3, DVL1, WNT2B, WNT7A, WNT2, WNT8A, WNT8B, WNT9B, DVL2, DKK1, AXIN2, WNT10B, AXIN1, CCND3, CCND1, WNT11, CCND2
